MNXR111555: R07972

Reaction: formaldehyde (MNXM1364673) + theophylline (MNXM2291) + NADP(+) (MNXM5) + H2O (WATER) = H(+) (MNXM1) + caffeine (MNXM680) + O2 (MNXM735438) + NADPH (MNXM738702)
Mass and charge balanced.
Compounds:
- formaldehyde (MNXM1364673; chebi:16842), CH2O, charge 0, SMILES [H]C([H])=O
- theophylline (MNXM2291; chebi:28177), C7H8N4O2, charge 0, SMILES CN1C(=O)C2=C(N=CN2)N(C)C1=O
- NADP(+) (MNXM5; chebi:58349), C21H25N7O17P3, charge -3, SMILES NC(=O)C1=CC=C[N+]([C@@H]2O[C@H](COP(=O)([O-])OP(=O)([O-])OC[C@H]3O[C@@H](N4C=NC5=C4N=CN=C5N)[C@H](OP(=O)([O-])[O-])[C@@H]3O)[C@@H](O)[C@H]2O)=C1
- H2O (WATER; mnx:WATER), H2O, charge 0, SMILES [H]O[H]
- H(+) (MNXM1; mnx:PROTON), H, charge 1, SMILES [H+]
- caffeine (MNXM680; chebi:27732), C8H10N4O2, charge 0, SMILES CN1C=NC2=C1C(=O)N(C)C(=O)N2C
- O2 (MNXM735438; chebi:15379), O2, charge 0, SMILES O=O
- NADPH (MNXM738702; chebi:57783), C21H26N7O17P3, charge -4, SMILES NC(=O)C1=CN([C@@H]2O[C@H](COP(=O)([O-])OP(=O)([O-])OC[C@H]3O[C@@H](N4C=NC5=C4N=CN=C5N)[C@H](OP(=O)([O-])[O-])[C@@H]3O)[C@@H](O)[C@H]2O)C=CC1
EC numbers: 1.13.12.-

The same reaction in each source database:
- KEGG R07972: Caffeine + NADPH + H+ + Oxygen <=> Theophylline + NADP+ + Formaldehyde + H2O
- ModelSEED rxn07762 (R07972): NADPH + O2 + H+ + Caffeine = H2O + NADP + Formaldehyde + Theophylline
- VMH CFFNR: Nicotinamide adenine dinucleotide phosphate - reduced + O2 + h + Caffeine => Water + Nicotinamide adenine dinucleotide phosphate + formaldehyde + 1,3-Dimethylxanthine
